CcpA regulon
Streptococcus intermedius JTH08, CollecTF

Regulator gene: A0A0E2J8L1

Repressed targets (1):
- SCIM_0091: site AATGAAAGCGTTAGCAAT at NC_018073.1:119641-119658, EMSA, qPCR [quantitative real-time], Site directed mutagenesis, Visual sequence inspection, PMID 20624907
